Ligand: Inha+Inhba
Organism: Mus musculus

Receptors in cell-cell communication lists:
Acvr2a (Activin receptor type-2A): listed by CellChatDB v2, LIANA mouse consensus; ACTIVIN signalling; secreted signaling; PMID 15027884